Possible site of action of beta (B) asarone in apoptosis, cell proliferation and growth
Experimental evidence for use of Acorus calamus (asarone) for cancer chemoprevention. Bhrigu Kumar Das, et al. Heliyon. 2019 May;5(5):e01585. PMC6513775, Fig. 4

The possible site of action of beta (β) asarone in apoptosis, cell proliferation and growth. (A) The (β)-asarone regulates the levels of the key proteins involved in the cell death and mitochondrial apoptosis pathway. (β)-asarone results in enhancement of the ratio of Bcl-xS/Bcl-xL via inhibition of hnRNP A2/B1-mediated signaling pathway, which may be correlated with (β)-asarone-induced apoptosis. On the other hand, the increased expression of cleaved-caspase 3, 8 and 9 along with the activation of the death receptor proteins TNF-related apoptosis-inducing ligand (TRAIL) and Fas ligand (FasL), it results in the induction of apoptosis. (B) (β)-asarone induced the cell cycle arrest at G0/G1 phase through the up-regulation of cell cycle related proteins as p21 and p27 and down-regulation of cyclin D, cyclin E, Cdc25A and CDK2. [Possible site of action of (β)-asarone as observed in glioblastoma (U251 cells), colon cancer (LoVo cells), colorectal cancer (HT29 and SW480 cells), gastric cancer (SGC-7901, BGC-823 and MKN-28 cells), gastric adenocarcinoma (AGS cells), fibroblast (HSkMC cells) and prostate cancer (LNCaP cells)].

Automatic matches of the figure's words to Homo sapiens gene names (unchecked): CDC25A, BAX, CDK2
